Organism: Aspergillus clavatus (strain ATCC 1007 / CBS 513.65 / DSM 816 / NCTC 3887 / NRRL 1 / QM 1276 / 107)

Sub-pathway: protein N(6)-(lipoyl)lysine from octanoyl-[acyl-carrier-protein]
Step 2 of 2: Lipoyl synthase, mitochondrial, gene ACLA_034510, UniProt A1CJC4, EC 2.8.1.8
  [[Fe-S] cluster scaffold protein carrying a second [4Fe-4S](2+) cluster] + N(6)-octanoyl-L-lysyl-[protein] + 2 oxidized [2Fe-2S]-[ferredoxin] + 2 S-adenosyl-L-methionine + 4 H(+) = [[Fe-S] cluster scaffold protein] + N(6)-[(R)-dihydrolipoyl]-L-lysyl-[protein] + 4 Fe(3+) + 2 hydrogen sulfide + 2 5'-deoxyadenosine + 2 L-methionine + 2 reduced [2Fe-2S]-[ferredoxin] [RHEA:16585]
  Cofactors: [4Fe-4S] cluster
  Location: Mitochondrion
  Evidence for the pathway: by sequence model

Pathway: protein lipoylation via endogenous pathway (protein modification) in Aspergillus clavatus (strain ATCC 1007 / CBS 513.65 / DSM 816 / NCTC 3887 / NRRL 1 / QM 1276 / 107).
